6 reactions in ModelSEED biochemistry, ordered through shared intermediates.

1. rxn00888 | UDP-galactose:myo-inositol 3-alpha-D-galactosyltransferase | UDP-galactose + L-Inositol <=> UDP + H+ + Galactinol | EC 2.4.1.123; dG'0 -1.3 +/- 0.7 kcal/mol (eQuilibrator)
2. rxn01738 | 1-alpha-D-Galactosyl-myo-inositol:sucrose 6-alpha-D-galactosyltransferase | Sucrose + Galactinol <=> L-Inositol + Melitose | EC 2.4.1.82; dG'0 -0.8 +/- 1.8 kcal/mol (dGPredictor)
3. rxn21869 | RXN-11490.c | 2 Melitose <=> Sucrose + lychnose | EC 2.4.1.166
4. rxn21870 | RXN-11491.c | Melitose + lychnose <=> Sucrose + stellariose
5. rxn21871 | RXN-11492.c | 2 Melitose <=> Sucrose + mediose
6. rxn46403 | unnamed reaction | L-Inositol + UDP-D-galactopyranose <=> UDP + H+ + Galactinol | EC 2.4.1.123; dG'0 -1.8 +/- 0.5 kcal/mol (eQuilibrator)

The MetaCyc pathway above is stellariose and mediose biosynthesis.
Classes: Oligosaccharide Biosynthesis; Carbohydrate Biosynthesis